# picalma, phosphatidylinositol binding clathrin assembly protein a (Danio rerio)

Lipid-related gene in the LIPID MAPS Proteome Database (LMP011691). Gene ID 393901. UniProt Q7ZVU6.

Synonyms: picalm; zgc:55615
Similarity: Contains ENTH (epsin N-terminal homology) domain.
GO function: 1-phosphatidylinositol binding (IEA)
GO process: clathrin coat assembly (IEA)
GO component: clathrin coat (IEA)
Domains: AP180 N-terminal homology (ANTH) domain; ENTH_VHS; Epsin-like_N; Phosphoinositide-binding clathrin adaptor, domain 2